Pathway figure: LGR4, a G Protein-Coupled Receptor With a Systemic Role: From Development to Metabolic Regulation
Paper: LGR4, a G Protein-Coupled Receptor With a Systemic Role: From Development to Metabolic Regulation. Joanna Filipowska, et al. Front Endocrinol (Lausanne). 2022;13:867001. PMC9190282, F4

Caption: Systemic functions of LGR4. LGR4 plays a significant role in embryonic development/stem cell maintenance through its binding to RSPO1 and regulation of the WNT signaling pathway. LGR4 reduces inflammation in multiple tissues through inhibition of NFκB signaling and cytokine production. LGR4 affects metabolism through multiple mechanisms including circadian clock, oxidative and glycolytic pathways regulation.
